A KEGG ortholog group

[Pathways]
* Protein processing in endoplasmic reticulum (map04141)
* Thyroid hormone synthesis (map04918)
* Vibrio cholerae infection (map05110)

[Functional classification]
* KEGG Orthology (KO) > Brite Hierarchies > Protein families: genetic information processing > Chaperones and folding catalysts
* KEGG Orthology (KO) > Brite Hierarchies > Protein families: genetic information processing > Membrane trafficking
* Enzymes > 5. Isomerases > 5.3  Intramolecular oxidoreductases > 5.3.4  Transposing S-S bonds > 5.3.4.1  protein disulfide-isomerase
* Chaperones and folding catalysts > Protein folding catalysts > Protein disulfide isomerase
* Membrane trafficking > Endoplasmic reticulum (ER) - Golgi transport > Forward pathways > PDI family proteins

Name of this ortholog: protein disulfide-isomerase A4
KEGG ortholog K09582
Symbol: PDIA4, ERP72
EC: 5.3.4.1

[Genes in model organisms]
* Homo sapiens (human): PDIA4
* Mus musculus (house mouse): Pdia4
* Caenorhabditis elegans (nematode): C14B9.2
* Rattus norvegicus (rat): Pdia4
* Danio rerio (zebrafish): pdia4

[Cross-references]
* GO: 0003756

[References]
* Appenzeller-Herzog C and Ellgaard L. The human PDI family: versatility packed into a single fold. Biochim Biophys Acta 1783:535-48 (2008) doi:10.1016/j.bbamcr.2007.11.010
* Huang SH et al. Human deoxycytidine kinase. Sequence of cDNA clones and analysis of expression in cell lines with and without enzyme activity. J Biol Chem 264:14762-8 (1989) PMID:2549034
